A drug

Properties:
  Formula: C36H40FN9O3
  Exact mass: 665.3238
  Mol weight: 665.76

Efficacy:
  Anti-inflammatory disease, Autoimmune disease treatment, Bruton's tyrosine kinase inhibitor

Diseases:
  Immune thrombocytopenia

Targets:
  BTK

Pathways of the targets:
  NF-kappa B signaling pathway (hsa04064)
  Platelet activation (hsa04611)
  B cell receptor signaling pathway (hsa04662)
  Fc epsilon RI signaling pathway (hsa04664)

Metabolism:
  Enzyme: CYP3A

Interactions:
  DDI search

Class:
  Antineoplastic
  DG01918  Tyrosine kinase inhibitor
  DG02022  BTK inhibitor
  Metabolizing enzyme substrate
  DG01633  CYP3A/CYP3A4 substrate

This drug is Rilzabrutinib (JAN/USAN/INN).
KEGG drug D11873
Also called: Wayrilz (TN)

Classification:
  Drug groups > Antineoplastic > DG01918  Tyrosine kinase inhibitor > DG02022  BTK inhibitor
  Drug groups > Metabolizing enzyme substrate > DG01633  CYP3A/CYP3A4 substrate
  Target-based classification of drugs > Protein kinases > Non-receptor tyrosine kinases > TEC family > BTK
  New drug approvals in the USA [br08319.html] > New molecular entities and new therapeutic biological products
  New drug approvals in the USA, Europe and Japan [br08328.html] > Approval dates by FDA, EMA and PMDA
  Drug metabolizing enzymes and transporters [br08309.html] > Drug metabolizing enzymes

Comment:
  Treatment of autoimmune and inflammatory diseases
  Product: D11873<US>

Cross-references:
  CAS: 1575591-66-0
  PubChem: 433774548
  PDB-CCD: R1L[PDBj]
